# C1b-C1y:*-C1z:C5a+C5a-C5a+C5x; C5a-C1z:*-C1y:C1b+C1b+O5a-C1b+C1x+O1a
KEGG reaction class RC02545 (atom-type changes at the reaction centre, the different atoms and the matched atoms)

## Substrate-product pairs
- 3,5,7,9,11,13,15-Heptaoxo-hexadecanoyl-[acp] / 7,9,12-Octaketide intermediate 1
- 3,5,7,9,11,13,15,17,19-Nonaoxo-eicosanoyl-[acp] / 7,9,12-Decaketide intermediate 1
- 3,5,7,9,11,13,15,17,19-Nonaoxo-henicosanoyl-[acp] / 7,9,12-Decaketide intermediate 4

## Reactions
- 3,5,7,9,11,13,15-Heptaoxo-hexadecanoyl-[acp] <=> 7,9,12-Octaketide intermediate 1 (R09259)
- 3,5,7,9,11,13,15,17,19-Nonaoxo-eicosanoyl-[acp] <=> 7,9,12-Decaketide intermediate 1 (R09260)
- 3,5,7,9,11,13,15,17,19-Nonaoxo-henicosanoyl-[acp] <=> 7,9,12-Decaketide intermediate 4 (R09261)

## Pathways
- Metabolic pathways (rn01100)
- Biosynthesis of secondary metabolites (rn01110)

## Orthologs
- minimal PKS ketosynthase (KS/KS alpha) [EC:2.3.1.- 2.3.1.260 2.3.1.235] (K05551)
- minimal PKS chain-length factor (CLF/KS beta) [EC:2.3.1.- 2.3.1.260 2.3.1.235] (K05552)
- minimal PKS acyl carrier protein (K05553)
